Relations of Homo sapiens MESP2 in Comparative Toxicogenomics Database, through Pathway Commons

MESP2 is affected by (+)-catechin [PMID 24763279]; 4,4'-sulfonyldiphenol [PMID 27685785]; 5-fluorouracil [PMID 31711903]; CHIR 99021 [PMID 31711903]; Doxylamine succinate [PMID 31711903]; N(alpha)-methyl-L-tryptophan [PMID 31054353]; abacavir [PMID 31711903]; all-trans-retinoic acid [PMID 31711903]; benzo[a]pyrene [PMID 27901495]; isotretinoin [PMID 31711903]; mono(2-ethylhexyl) phthalate [PMID 31711903]; nilotinib [PMID 31711903]; sodium arsenite [PMID 34032870]; thalidomide [PMID 31711903]; valproic acid [PMID 31711903].